EC 3.4.24.44: atrolysin E (BRENDA)
Reaction: Cleavage of Asn3-/-Gln, Ser9-/-His and Ala14-/-Leu bonds in insulin B chain and Tyr14-/-Gln and Thr8-/-Ser in A chain. Cleaves type IV collagen at Ala73-/-Gln in alpha1(IV) and at Gly7-/-Leu in alpha2(IV)
Class: Hydrolases > Acting on peptide bonds (peptidases) > Metalloendopeptidases
Synonyms: Crotalus atrox metalloendopeptidase e, Hemorrhagic toxin e, atrolysin E/D, HT-e

Protein in Crotalus atrox: Western diamondback rattlesnake [Fox 1995, Bjarnason 1988, Bjarnason 1978, Bjarnason 1983, Shimokawa 1998]; studied in [Fox 2004]
Natural substrates and products in Crotalus atrox: Basement membranes surrounding capillaries + H2O -> ? (contributes to hemorrhagic property by weakening capillary walls, together with atrolysins B and C member of the class P-I hemorrhagic toxins) [Fox 1995]; Basement membranes surrounding capillaries + H2O -> ? (together with hemorrhagic toxins a, b, c, d and f responsible for hemorrhage) [Bjarnason 1978]
Substrates and products in Crotalus atrox: Basement membrane preparation + H2O -> Soluble peptides [Fox 1995]; Collagen type IV alphaI(IV) chains + H2O -> ? (basement membrane component, cleavage at Ala219-Gln220) [Fox 1995]; Collagen type IV alphaII(IV) chain + H2O -> ? (basement membrane component, cleavage at Thr228-Leu229) [Fox 1995]; Fibrinogen + H2O -> Hydrolyzed fibrinogen (product: non-clotting products) [Fox 1995, Bjarnason 1988]; Fibronectin + H2O -> Hydrolyzed fibronectin (product: lower MW fragments) [Fox 1995]; Gelatin of collagen type I + H2O -> ? [Fox 1995]; Gelatin of collagen type II + H2O -> ? [Fox 1995]; Gelatin of collagen type III + H2O -> ? [Fox 1995]; Gelatin of collagen type V + H2O -> ? [Fox 1995]; Human alpha2-macroglobulin + H2O -> ? (cleavage at Val689-Met690 and Gly693-His694) [Fox 1995]; Laminin + H2O -> ? [Fox 1995, Fox 2004]; Laminin/nidogen complex + H2O -> ? (cleavage at positions 322, 336, 351, 840 and 953) [Fox 1995]; no hydrolysis of fibrin [Fox 1995, Bjarnason 1988]; no hydrolysis of native collagens [Fox 1995, Bjarnason 1978]; substrate digestion patterns differ from those of atrolysins A and C [Fox 1995]; Nidogen + H2O -> ? (basement membrane component, cleavage at positions 75, 296, 336, 402, 478, 625, 702 and 920) [Fox 1995]; Oxidized insulin B-chain + H2O -> Hydrolyzed oxidized insulin B-chain [Fox 1995, Bjarnason 1988]; Basement membrane preparation + H2O -> Soluble peptides (component band a, most active on this substrate) [Bjarnason 1988]; Laminin + H2O -> ? (basement membrane component, most active on this substrate) [Bjarnason 1988]; Nidogen + H2O -> ? [Bjarnason 1988, Fox 2004]; Dimethylcasein + H2O -> ? [Bjarnason 1978, Bjarnason 1983, Fox 2004]; Dimethylhemoglobin + H2O -> ? [Bjarnason 1978]; no hydrolysis of furylacryloyl-L-leucinamide [Bjarnason 1978]; Oxidized insulin A-chain + H2O -> Hydrolyzed oxidized insulin A-chain (rapid cleavage at Tyr14-Gln15, more slowly at Ala8-Ser9, kinetics; product: peptides (Gln15-Asn21) + (Gly1-Tyr14) + (Ser9-Tyr14) + (Gly1-Ala8)) [Bjarnason 1983]; Oxidized insulin B-chain + H2O -> Hydrolyzed oxidized insulin B-chain (cleavage sites: Ser9-His10, Ala14-Leu15 (very rapidly)) [Bjarnason 1983]; Oxidized insulin B-chain + H2O -> Hydrolyzed oxidized insulin B-chain (kinetics) [Bjarnason 1983]; Oxidized insulin B-chain + H2O -> Hydrolyzed oxidized insulin B-chain (cleavage sites: Asn3-Gln4 (very slowly)) [Bjarnason 1983]; basement membrane preperation from Engel-breth-Holm-Swarm tumor + H2O -> ? (great proteolytic activity) [Fox 2004]
Substrates and products in Crotalus atrox: collagen type IV + H2O -> ? [Fox 2004]; Fibrinogen + H2O -> ? (rapid cleavage of the Aalpha chain followed by the Bbeta and gamma chains) [Fox 2004]; no cleavage of fibrin [Fox 2004]; o-aminobenzoyl-Ala-Gly-Leu-Ala-nitrobenzylamide + H2O -> ? [Fox 2004]; Oxidized insulin B-chain + H2O -> ? [Fox 2004]
Metals and ions in Crotalus atrox: Co2+ (can be directly exchanged for zinc by dialysis without loss of specificity or activity) [Fox 1995, Bjarnason 1983]; Zn2+ (zinc metalloproteinase) [Fox 1995, Bjarnason 1988, Bjarnason 1978, Bjarnason 1983]; Zn2+ (1 mol zinc/mol enzyme) [Fox 1995, Bjarnason 1988, Bjarnason 1978]; metal analysis detects 0.42 mol Ca2+ and 0.05 mol Mg2+ per mol enzyme [Bjarnason 1978]; Co2+ (no conformational change accompanies the metal exchange) [Bjarnason 1983]; Zn2+ (zinc removal causes large structural perturbations replacing it with Co2+ is accomplished without structural changes) [Bjarnason 1983]; Ca2+ (low concentrations stabilize proteolytic activity) [Fox 2004]; Zn2+ (can be replaced by Co2+, which does not significantly alter the proteolytic activity) [Fox 2004]
Inhibitors (-) in Crotalus atrox: 1,10-phenanthroline [Fox 1995, Bjarnason 1988, Bjarnason 1978]; EDTA [Fox 1995, Bjarnason 1988]; Human plasma alpha2-macroglobulin [Fox 1995]; synthetic peptide inhibitors with N-[1-(R,S)-3-dicarboxypropyl] moiety [Fox 1995]; Pyroglutamate peptides (e.g. pyro-Glu-Asn-Trp or pyro-Glu-Glu-Trp) [Fox 1995]; Synthetic peptide inhibitors with N-[1-(R,S)-carboxypentyl] moiety [Fox 1995]; EDTA (Zn2+ restores) [Bjarnason 1978]; EDTA (insulin A-chain) [Bjarnason 1983]; no inhibition by aprotinin (insulin A-chain as substrate) [Bjarnason 1983]; 1,10-phenanthroline (inhibits proteolytic and hemorrhagic activities) [Fox 2004]; alpha2-Macroglobulin (inhibits proteolytic and hemorrhagic activities) [Fox 2004]; antihemorrhagins from serum of Crotalus atrox (inhibits proteolytic and hemorrhagic activities) [Fox 2004]; EDTA (inhibits proteolytic and hemorrhagic activities) [Fox 2004]; synthetic carboxyalkyl peptide (effective inhibitor) [Fox 2004]; venom-derived pyroglutamyl-containing peptide (effective inhibitor) [Fox 2004]
kcat in Crotalus atrox: 0.00767 s-1 for oxidized insulin A-chain (Ala8-Ser9 bond) [Bjarnason 1983]; 0.0433 s-1 for oxidized insulin A-chain (Tyr14-Gln15 bond, cobaltous toxin) [Bjarnason 1983]; 0.06 s-1 for oxidized insulin A-chain (Tyr14-Gln15 bond) [Bjarnason 1983]; 0.167 s-1 for dimethylcasein (cobaltous toxin) [Bjarnason 1983]; 0.217 s-1 for dimethylcasein [Bjarnason 1983]
Source tissue in Crotalus atrox: venom [Fox 1995, Bjarnason 1988, Bjarnason 1978, Bjarnason 1983, Fox 2004]
Post-translational modification in Crotalus atrox: no glycoprotein [Fox 1995, Bjarnason 1978]
Subunits in Crotalus atrox: monomer (1 * 25700, Crotalus atrox, SDS-PAGE) [Fox 1995, Bjarnason 1988, Bjarnason 1978]; monomer [Fox 2004]
Molecular weight in Crotalus atrox: 25700 Da (1 * 25700, Crotalus atrox, SDS-PAGE) [Fox 1995, Bjarnason 1988, Bjarnason 1978]; 22000 Da (Crotalus atrox, gel filtration) [Bjarnason 1978]; 25000 Da (Crotalus atrox, minimum MW calculated from zinc content) [Bjarnason 1978]; 3788 Da (MALDI-TOF) [Shimokawa 1998]; 7312 Da (calculated from amino acid sequence) [Shimokawa 1998]; 7392 Da (MALDI-TOF MS) [Shimokawa 1998]; 7400 Da (atrolysin E disintegrin domain) [Shimokawa 1998]; 16000 Da (atrolysin E/D, SDS-PAGE) [Shimokawa 1998]; 25700 Da (SDS-PAGE) [Fox 2004]
pH optimum in Crotalus atrox: pI: 5.6 [Fox 1995, Bjarnason 1988]
Temperature optimum in Crotalus atrox: 37 °C (assay at) [Bjarnason 1988, Bjarnason 1983]
Cloning in Crotalus atrox: cDNA sequence analysis [Shimokawa 1998]; produced with a CMV expression vector in 293 cells [Fox 2004]
Purification in Crotalus atrox: from lyophilized crude venom [Fox 1995, Bjarnason 1978]; atrolysin E disintegrin [Shimokawa 1998]; ion-exchange chromatography and gel filtration [Fox 2004]
Application in Crotalus atrox: medicine (one of the most hemorrhagic metalloproteinases of the P-II class in the venom, causes extensive hemorrhage in muscle tissue and extensive degeneration of capillaries, degradation of basement membrane proteins and surrounding stroma, its free disintegrin domain possesses platelet-aggregation inhibitory activity) [Fox 2004]
Names used in Crotalus atrox: atrolysin E/D [Shimokawa 1998]; Hemorrhagic toxin e [Fox 2004]; HT-e [Fox 2004]

References:
[Fox 1995] Fox, J.W.; Bjarnason, J.B. Atrolysins: metalloproteinases from Crotalus atrox venom (1995), Methods Enzymol., 248, 368-387.
[Bjarnason 1988] Bjarnason, J.B.; Hamilton, D.; Fox, J.W. Studies on the mechanism of hemorrhage production by five proteolytic hemorrhagic toxins from Crotalus atrox venom (1988), Biol. Chem. Hoppe-Seyler, 369, 121-129.
[Bjarnason 1978] Bjarnason, J.B.; Tu, A.T. Hemorrhagic toxins from Western diamondback rattlesnake (Crotalus atrox) venom: isolation and characterization of five toxins and the role of zinc in hemorrhagic toxin e (1978), Biochemistry, 17, 3395-3404.
[Bjarnason 1983] Bjarnason, J.B.; Fox, J.W. Proteolytic specificity and cobalt exchange of hemorrhagic toxin e, a zinc protease isolated from the venom of the western diamondback rattlesnake (Crotalus atrox) (1983), Biochemistry, 22, 3770-3778.
[Shimokawa 1998] Shimokawa, K.i.; Jia, L.G.; Shannon, J.D.; Fox, J.W. Isolation, sequence analysis, and biological activity of atrolysin E/D, the non-RGD disintegrin domain from Crotalus atrox venom (1998), Arch. Biochem. Biophys., 354, 239-246.
[Fox 2004] Fox, J.W.; Bjarnason, J.B. Atrolysin E (2004), Handbook Of Proteolytic Enzymes(Barrett,A. J. ,Rawlings,N. D. ,Woessner,J. F. ,Eds. )Academic Press, 1, 674-676.